Candidate Homo sapiens genes, from OCR of the figure and alias matching: BCL2, FGF2, FOS, RELA, LEP, INS, EP300, ATR, CITED2, RBBP8, CDC42, SRC, MAPK8, NBN, RAC3, CDH2, TP53, ATF2, RPA3, TGFBI, NCOA2, MMP2, CREBBP, CDK4, KAT2B, PPARA, MMP9, ATM, NCOA6, CDK2, TOP3A, EGF, GRB2, BLM, EGFR, LCK, ERBB3

Caption: Communality network analysis for k-clique 9. Red nodes represent genes that are part of several communities. The other colors correspond with the most relevant communities obtained.
Paper: Gene prioritization, communality analysis, networking and metabolic integrated pathway to better understand breast cancer pathogenesis. Andrés López-Cortés, et al. Sci Rep. 2018;8:16679. PMC6232116, F2
Pathway figure: Communality network analysis for k-clique 9
